Mammalian target of rapamycin (mTOR) regulatory network
Mammalian Target of Rapamycin. Matthew F. Wipperman, et al. Am J Pathol. 2019 Mar;189(3):492-501. PMC6412382, Figure 1

The mammalian target of rapamycin (mTOR) regulatory network. The mTOR signaling pathway in Homo sapiens senses a variety of upstream signals, with distinctive downstream inputs. The insulin signaling pathway, cytokines such as tumor necrosis factor (TNF), and amino acids stimulate a variety of signaling molecules, such as phosphatidylinositol-4,5-bisphosphate 3-kinase (PI3K), AKT1, and ras related GTP binding A (RRAGA), respectively, which in turn activate the mTOR complex 1 (MTORC1) and mTOR complex 2 (MTORC2). These complexes activate a variety of cell processes. Adapted from Kanehisa et al, with permission from Kyoto Encyclopedia of Genes and Genomes database. CHUK, conserved helix-loop-helix ubiquitous kinase; IRS1, insulin receptor–related substrate 1; PDK1, phosphoinositide-dependent kinase-1; PIP3, phosphatidylinositol (3,4,5)-trisphosphate; SAM, S-adenosyl methionine; SGK, serum/glucocorticoid regulated kinase.

Possible Homo sapiens genes, matched automatically to the figure's text: INS, TNFRSF1A, SLC7A5, GRB2, GRB10, IKBKB, PRKAA2, RPS6KB1, IRS1, SLC38A9, TSC2, TSC1, TBC1D7, PDK1, PIK3CA, FNIP1, PTEN, RHEB, FLCN, CHUK, RRAGA, RRAGB, RRAGC, RRAGD, DEPTOR, MLST8, APP, AKT1S1, RICTOR, MTOR, ETV7, MT-TA, CASTOR1, TTI1, SGK1, RHOD, PRRT2, EIF4EBP1, ULK1, LPIN1, CLIP1, RPS6, EIF4E, EIF4B
